Organism: Mammalia
Source: CORUM 5.0

Subunits:
PDGFRB
S1PR1

Complex: Pdgfbr-S1pr1 complex